ORC6 (SGD:S000001160)
GO-CAM causal activity model. Organism: Saccharomyces cerevisiae S288C.

Annotated activities:
- ORC6 has DNA replication origin binding [PMID 16824194]
- ORC6 acts in pre-replicative complex assembly involved in nuclear cell cycle DNA replication [PMID 16824194]
- ORC6 acts in DNA replication initiation [PMID 17053779]
- ORC6 acts in silent mating-type cassette heterochromatin formation [PMID 12897051]
Other statements:
- ORC6 (part of DNA replication preinitiation complex) [PMID 9554851]
- ORC6 (part of nuclear origin of replication recognition complex) [PMID 9372948]
- ORC6 (part of nuclear pre-replicative complex) [PMID 9335335]